pyrethroid hydrolase
KEGG ortholog K20993
Symbol: estP
EC: 3.1.1.88

[Functional classification]
- KEGG Orthology (KO) > Not Included in Pathway or Brite > Unclassified: metabolism > Enzymes with EC numbers
- Enzymes > 3. Hydrolases > 3.1  Acting on ester bonds > 3.1.1  Carboxylic-ester hydrolases > 3.1.1.88  pyrethroid hydrolase

[References]
- Wu PC et al. Molecular cloning, purification, and biochemical characterization of a novel pyrethroid-hydrolyzing esterase from Klebsiella sp. strain ZD112. J Agric Food Chem 54:836-42 (2006) PMID:16448191
